Lactic Acid
Sus scrofa domesticus, Comparative Toxicogenomics Database, MeSH D019344

Effects on cell and tissue processes:
- [Acetaminophen results in increased positive regulation of glycolytic process] which results in increased abundance of Lactic Acid, in Plasma (PMID 32061126)
